MNXR120766: reaction in the MetaNetX namespace

Reaction: C34-phenolphthiodiolenone A (MNXM164638) + H(+) (MNXM1) + NADPH (MNXM738702) = C34-phenolphthiodiolone A (MNXM164639) + NADP(+) (MNXM5)
Mass and charge balanced.
EC numbers: 1.1.1.M10

The same reaction in each source database:
- MetaCyc RXN-17235: C34-phenolphthiodiolone A + NADP+ <= C34-phenolphthiodiolenone A + NADPH + H+
- ModelSEED rxn47045: NADP + (4S,9R,11R)-9,11-dihydroxy-27-(4-hydroxyphenyl)-4-methylheptacosan-3-one = NADPH + H+ + (4E,9R,11R)-9,11-dihydroxy-27-(4-hydroxyphenyl)-4-methylheptacos-4-en-3-one
